Pathway: D-ribose degradation
Organism: Shigella flexneri

Class: Carbohydrate metabolism

Sub-pathway: D-ribose 5-phosphate from beta-D-ribopyranose
Step 1 of 2: D-ribose pyranase, gene rbsD (SF3829), UniProt Q83PJ1, EC 5.4.99.62
  beta-D-ribopyranose = beta-D-ribofuranose [RHEA:25432]
  Location: Cytoplasm
  Evidence for the pathway: by sequence model
